Possible Homo sapiens genes, matched automatically to the figure's text: GNAL, GNAT2, GNAI1, GNAT1, GNAI2, GNA15, GNAS, GNAO1, GNAQ, GNA14, GNAZ, GNAT3, PMP22, GNA11, GNAI3

Caption: The GA biosynthetic pathway. Red rectangle indicates bioactive forms.
Paper: New insight in the Gibberellin biosynthesis and signal transduction. Yi Chen, et al. Plant Signal Behav. 2015 May;10(5):e1000140. PMC4623039, Figure 1
Pathway figure: GA biosynthetic pathway
